MNXR197440: 2-hydroxy-6-oxonona-2,4-dienedioate hydrolase

Reaction: 2-oxopent-4-enoate + H(+) + fumarate = 2-Hydroxy-6-ketononatrienedioate + H2O
Mass and charge balanced.
Compounds:
- 2-oxopent-4-enoate (MNXM1364411; chebi:11641), C5H5O3, charge -1, SMILES C=CCC(=O)C(=O)[O-]
- H(+) (MNXM1; mnx:PROTON), H, charge 1, SMILES [H+]
- fumarate (MNXM737340; chebi:29806), C4H2O4, charge -2, SMILES O=C([O-])/C=C/C(=O)[O-]
- 2-Hydroxy-6-ketononatrienedioate (MNXM1371005; seedM:cpd09255), C9H6O6, charge -2, SMILES O=C([O-])/C=C/C(=O)CC=CC(=O)C(=O)[O-]
- H2O (WATER; mnx:WATER), H2O, charge 0, SMILES [H]O[H]
EC numbers: 3.7.1.14 (2-hydroxy-6-oxonona-2,4-dienedioate hydrolase)

The same reaction in each source database:
- ModelSEED rxn42019: H2O + 2-Hydroxy-6-ketononatrienedioate = H+ + Fumarate + (2Z)-2-hydroxypenta-2,4-dienoate
